Candidate Homo sapiens genes, from OCR of the figure and alias matching: GRK6, GRK2, GRK1, GRK5, GRK3, GRK7, GRK4

Caption: Upon binding to their (small grey oval) cognate ligands most GPCRs are phosphorylated by a GRK, which forms a binding site for β-arrestins. β-arrestins may serve as an adaptor for an E3 ubiquitin ligase which covalently links ubiquitin to lysine residues located in the intracellular domains of the GPCR. The E3 ligase may also interact directly with and ubiquitinate a GPCR without the need for an adaptor protein. The ubiquitinated receptor is then internalized onto endosomes where the ubiquitin moieties may be removed by deubiquitinating enzymes (DUBs) resuling in GPCR recycling to the plasma membrane and resensitization of receptor signaling. Alternatively, the ubiquitin moieties may not be removed, allowing for GPCR recognition and inclusion into the ESCRT pathway. The ubiquitin moiety interacts with the ubiquitin binding domains of ESCRT-0, which then recruits ESCRT-I, followed by ESCRT-II and ESCRT-III, plus accessory factors. In most cases, the ubiquitin moiety is removed from cargo by DUBs before incorporation into ILVs of MVBs. The ubiquitin is then recycled and used for subsequent functions.
Paper: Ubiquitin-dependent regulation of G protein-coupled receptor trafficking and signaling. Adriano Marchese, et al. Cell Signal. ;25(3):707-716. PMC3593103, F1
Pathway figure: Ubiquitin-dependent regulation of G protein-coupled receptor trafficking and signaling
